Kinetic measurements of one enzymatic reaction
Bombyx mori: Phosphoric monoester hydrolases (EC 3.1.3), EPP (Q7YTB0). Source: Purification, kinetic characterization, and molecular cloning of a novel enzyme ecdysteroid-phosphate phosphatase (PMID 12721294).
  forward direction; rate law Michaelis-Menten; pH 7.5, 37 °C; Km(22-Deoxy-20-hydroxyecdysone 3-phosphate) 0.0001637 M, Vmax 3.167e-06 mol s^-1 g^-1, kcat 0.14 s^-1, kcat/Km(22-Deoxy-20-hydroxyecdysone 3-phosphate) 830 M^-1 s^-1, concentration(22-Deoxy-20-hydroxyecdysone 3-phosphate) 4e-07 to 0.0002048 M

Reaction: H2O + 22-Deoxy-20-hydroxyecdysone 3-phosphate <-> Phosphate + 22-Deoxy-20-hydroxyecdysone (SABIO-RK)
MetaNetX Reaction: MNXR132988